# specific Pseudomonas chaperone for ExoS, SpcS (spcS, PA3842); also called orf1

Organism: Pseudomonas aeruginosa PAO1
Location: Cytoplasmic
General function: pathogenesis, regulation of protein secretion